Pathway figure: General methane metabolic pathway in aerobic methanotrophs and the enzymes involved
Paper: Impact of Copper on the Physiology and Transcriptome of Methylosinus Trichosporium OB3b Grown on Either Methane or Methanol. Peng Peng, et al. Environ Microbiol. 2026 Jan 16;28(1). PMC12811070, F1

Caption: General methane metabolic pathway in aerobic methanotrophs and the enzymes involved. Fae, formaldehyde activating enzyme; FchA, methenyltetrahydrofolate cyclohydrolase; Fdh, formate dehydrogenase; Fhc, tetrahydromethanopterin formyltransferase; Ftfl, formatetetrahydrofolate ligase; Mch, methenyltetrahydromethanopterin cyclohydrolase; MtdA, NADP‐dependent methylenetetrahydrofolate dehydrogenase; MtdB, methylene tetrahydrofolate dehydrogenase; MxaF/XoxF, calcium/lanthanum‐dependent methanol dehydrogenase; pMMO/sMMO, Particulate/soluble methane monooxygenase
